A KEGG ortholog group

Pathways
- Quorum sensing (map02024)

Functional classification
- KEGG Orthology (KO) > Brite Hierarchies > Protein families: genetic information processing > Transcription factors
- Transcription factors > Prokaryotic type > Helix-turn-helix > Other families

The ortholog described above: HTH-type transcriptional regulator, SHP3-responsive repressor
KEGG ortholog K20374
Symbol: rgg3

Cross-references
- COG: COG1396

References
- LaSarre B et al. Redundant group a streptococcus signaling peptides exhibit unique activation potentials. J Bacteriol 195:4310-8 (2013) doi:10.1128/JB.00684-13
